EC 1.14.19.80: (19E)-geissoschizine oxidase

Other names: CYP71D1V1
Class: Oxidoreductases (EC 1.-.-.-) > Acting on paired donors, with incorporation or reduction of molecular oxygen. The oxygen incorporated need not be derived from O2 (EC 1.14.-.-) > With oxidation of a pair of donors resulting in the reduction of molecular oxygen to two molecules of water (EC 1.14.19.-)
Reaction catalysed:
- (19E)-geissoschizine + reduced [NADPH--hemoprotein reductase] + O2 = akuammicine + formate + oxidized [NADPH--hemoprotein reductase] + H2O + H(+)
Rhea reactions: (19E)-geissoschizine + reduced [NADPH--hemoprotein reductase] + O2 = akuammicine + formate + oxidized [NADPH--hemoprotein reductase] + H2O + H(+) (RHEA:58520)
Comments:
- A cytochrome P450 (heme-thiolate) enzyme characterized from the plant Catharanthus roseus (Madagascar periwinkle), that participates in the biosynthesis of a number of monoterpene alkaloids, as well as the bisindole alkaloids vinblastine and vincristine.
- The enzyme generates a nine-carbon ring that contains a nitrogen atom.
- The direct product of the enzyme, 3,17-didehydrostemmadenine, is unstable, and in the absence of other enzymes becomes akuammicine non-enzymically.
- However, in the presence of two dehydrogenases it is converted to stemmadenine via 17-dehydrostemmadenine.
Cofactors recorded on its proteins: heme (5)
Pathways recorded on its proteins:
- Alkaloid biosynthesis (5)

Swiss-Prot proteins (5 in 4 organisms):
- Alstonia scholaris (Dogbane) (Echites scholaris): GO (A0A9E7S4M4), RHS (A0A9E7S4M3)
- Catharanthus roseus (Madagascar periwinkle) (Vinca rosea): GO (I1TEM0)
- Strychnos nux-vomica (Poison nut) (Strychnine tree): GO (P0DO79)
- Strychnos sp: GO (P0DO88)
